Organism: Homo sapiens
Source: UniProt family, family

Members (5):
- CHP1, CHP2, PPP3R1, PPP3R2, TESC

Category: Calcineurin regulatory subunit